A drug

## Properties
Component: Freeze-dried human fibrinogen, Thrombin

## Efficacy
Surgical aid (tissue adhesive)

## Interactions
DDI search

This drug is Fibrinogen and thrombin.
KEGG drug D12591
Also called: Tachosil (TN)

## Products
TACHOSIL (Baxter Healthcare Corporation)

## Classification
Therapeutic category of drugs in Japan > 6  Agents against pathologic organisms and parasites > 63  Biological preparations > 634  Human blood preparations > 6349  Others

## Comment
Therapeutic category: 6349
Product: D12591<JP/US>
